Regulon: KglR regulon
Species: Sinorhizobium meliloti 1021
Database: RegPrecise 3
Biological process: Sugar utilization
Regulator family: LacI
Regulator locus tag: SMa0078
Regulog: KglR - Rhizobiales
Regulator type: Transcription factor
Regulation mode: repressor
Size: 6 genes in 1 operons
Method: comparative genomics reconstruction; positions are relative to the first gene's start codon

Regulated operons:
Operon Sma0079-Sma0081-Sma0082-Sma0083-PF00389-SMa0087
  Site: ATTTTAGATCGATCTAACTG at -77 (score 5.9)
  Sma0079 (SMa0079): amino acid ABC transporter, inner membrane protein
  Sma0081 (SMa0081): amino acid ABC transporter, inner membrane protein
  Sma0082 (SMa0082): amino acid ABC transporter, substrate-binding protein
  Sma0083 (SMa0083): amino acid ABC transporter, ATP-binding protein
  PF00389 (SMa0085): D-isomer specific 2-hydroxyacid dehydrogenase, NAD-binding
  SMa0087: hypothetical protein
